Reaction: N-acetyl-5-methoxykynuramine (MNXM19566) + H(+) (MNXM1) + formate (MNXM39) = N-gamma-Acetyl-N-2-Formyl-5-Methoxykynurenamine (MNXM730865) + H2O (WATER)
Mass and charge balanced.
Compounds:
- N-acetyl-5-methoxykynuramine (MNXM19566; chebi:173696), C12H16N2O3, charge 0, SMILES COC1=CC(C(=O)CCNC(C)=O)=C(N)C=C1
- H(+) (MNXM1; mnx:PROTON), H, charge 1, SMILES [H+]
- formate (MNXM39; chebi:15740), CHO2, charge -1, SMILES [H]C(=O)[O-]
- N-gamma-Acetyl-N-2-Formyl-5-Methoxykynurenamine (MNXM730865; chebi:194285), C13H16N2O4, charge 0, SMILES COC1=CC(C(=O)CCNC(C)=O)=C(NC=O)C=C1
- H2O (WATER; mnx:WATER), H2O, charge 0, SMILES [H]O[H]

The same reaction in each source database:
- MetaCyc: N1-acetyl-N2-formyl-5-methoxykynuramine + H2O => N-acetyl-5-methoxykynurenamine + formate + H+
- ModelSEED: H2O + Formyl-N-acetyl-5-methoxykynurenamine = Formate + H+ + AMK

Names: N1-acetyl-N2-formyl-5-methoxykynuramine formamidase; RXN-11073.c

Source identifiers: MetaCyc RXN-11073, ModelSEED rxn21374
MetaNetX MNXR116686
